Reaction catalysed:
- S-adenosyl 3-(methylsulfanyl)propylamine + spermidine = spermine + S-methyl-5'-thioadenosine + H(+)
Rhea reactions: S-adenosyl 3-(methylsulfanyl)propylamine + spermidine = spermine + S-methyl-5'-thioadenosine + H(+) (RHEA:19973)
Pathways recorded on its proteins:
- Amine and polyamine biosynthesis; spermine biosynthesis; spermine from spermidine (5)
- Amine and polyamine biosynthesis; spermidine biosynthesis; spermidine from putrescine (1)

Swiss-Prot proteins (7 in 7 organisms):
- Arabidopsis thaliana (Mouse-ear cress): SPMS (Q94BN2)
- Bos taurus (Bovine): SMS (Q3SZA5)
- Escherichia coli (strain K12): speE (P09158)
- Homo sapiens (Human): SMS (P52788)
- Mus musculus (Mouse): Sms (P97355)
- Saccharomyces cerevisiae (strain ATCC 204508 / S288c) (Baker's yeast): SPE4 (Q12455)
- Thermus thermophilus (strain ATCC 27634 / DSM 579 / HB8): speE (Q5SK28)

This is EC 2.5.1.22, spermine synthase.
Other names: spermidine aminopropyltransferase
Class: Transferases (EC 2.-.-.-) > Transferring alkyl or aryl groups, other than methyl groups (EC 2.5.-.-) > Transferring alkyl or aryl groups, other than methyl groups (EC 2.5.1.-)
Comments:
- The enzyme from mammalia is highly specific for spermidine, cf. EC 2.5.1.16 and EC 2.5.1.23.
